Complex: MYO7A-PDZD7 complex
Species: Homo sapiens
Database: CORUM
Functions: sensory perception of sound; stereocilium membrane
Disease: Mutations in MYO7A affect the development and function of the mechanically sensitive stereocilia of hair cells and are therefore associated with deafness.
Cell line: HEK293 cells
Purification: anti bait coimmunoprecipitation; pull down
Reference: PMID 27525485

Subunits (2):
- MYO7A (myosin VIIA): Unconventional myosin-VIIa
- PDZD7 (PDZ domain containing 7): PDZ domain-containing protein 7
